# Heterotrimeric G protein complex (GNAI1, GNB2, GNG7)

Organism: Homo sapiens
Source: CORUM
Cell line: Sf9 cells
Purification: coimmunoprecipitation
Reference: PMID 25733868

Subunits (3):
- GNAI1 (G protein subunit alpha i1): Guanine nucleotide-binding protein G(i) subunit alpha-1
- GNG7 (G protein subunit gamma 7): Guanine nucleotide-binding protein G(I)/G(S)/G(O) subunit gamma-7
- GNB2 (G protein subunit beta 2): Guanine nucleotide-binding protein G(I)/G(S)/G(T) subunit beta-2

Synonyms: GNAI1-GNB2-GNG7 complex; G protein alpha-beta-gamma trimer; G-protein alphai1-beta2-gamma7 complex
Functions: heterotrimeric G-protein complex; signal transduction; regulation of G protein-coupled receptor signaling pathway
